Reaction: Na(+) [side 1] + glycine [side 1] = Na(+) [side 2] + glycine [side 2]
Mass and charge balanced. Transport between compartments.
Compounds:
- Na(+) (MNXM27; chebi:29101), Na, charge 1, SMILES [Na+]
- glycine (MNXM29; chebi:57305), C2H5NO2, charge 0, SMILES [NH3+]CC(=O)[O-]

The same reaction in each source database:
- BiGG: Glycine [chloroplast] + Sodium [chloroplast] = Glycine [cytosol] + Sodium [cytosol]
- BiGG: Glycine [mitochondrion] + Sodium [mitochondrion] = Glycine [cytosol] + Sodium [cytosol]
- BiGG: Glycine [cytosol] + Sodium [cytosol] = Glycine [extracellular] + Sodium [extracellular]
- BiGG: Glycine [cytosol] + Sodium [cytosol] = Glycine [periplasm] + Sodium [periplasm]
- Rhea: glycine(in) + Na(+)(in) = glycine(out) + Na(+)(out)
- ModelSEED: Glycine [outside] + Na+ [outside] = Glycine [inside] + Na+ [inside]
- ModelSEED: Glycine [inside] + Na+ [inside] = Glycine [outside] + Na+ [outside]
- VMH: Sodium [extracellular] + Glycine [extracellular] => Sodium [cytosol] + Glycine [cytosol]
- VMH: Sodium [extracellular] + Glycine [extracellular] => Glycine [cytosol] + Sodium [cytosol]
- VMH: Sodium [periplasm] + Glycine [periplasm] => Glycine [cytosol] + Sodium [cytosol]

Names: Neutral amino acid transporter (gly), chloroplast; Neutral amino acid transporter (gly), mitochondrial; Glycine transport via sodium symport; Glycine transport in via sodium symport (periplasm); glycine transport in via sodium symport (periplasm); GLYt4pp; Neutral amino acid transporter (gly); glycine reversible transport via sodium symport; glycine transport in via sodium symport; GLYt4r; R_GLYNA1th; R_GLYNA1tm

Source identifiers: BiGG GLYNA1th, BiGG GLYNA1tm, BiGG GLYt4, BiGG GLYt4pp, Rhea 68228, ModelSEED rxn08661, ModelSEED rxn10537, ModelSEED rxn34381, ModelSEED rxn34502, VMH GLYt4, VMH GLYt4r, VMH GLYt4rpp
MetaNetX MNXR100351
